Caption: Schematic representation of metabolic reprogramming in prostate epithelial cells during various stages of cancer progression. (A) Metabolism pathway in normal prostate epithelial cells. (B) Metabolism pathway in primary PCa cells. Red upward arrows indicates upregulated state. (C) Metabolism pathway in mPCa/CRPC cells. ATP: Adenosine triphosphate; CRPC: Castration-resistant prostate cancer; G6PD: Glucose-6-phosphate dehydrogenase; G6P: Glucose-6-phosphate; LDHA: Lactate dehydrogenase A; LDHB: Lactate dehydrogenase B; MCT4: Monocarboxylate transporter 4; mPCa: Metastatic prostate cancer; PCa: Prostate cancer; PPP: Pentose phosphate pathway; 6GPD: 6 glucose phosphate dehydrogenase
Paper: Revisiting the role of metabolic reprogramming as a contributor to prostate cancer disease progression. Hekang Ding, et al. Chin Med J (Engl). 2025 Nov 21;138(24). PMC12721779, F1
Pathway figure: Metabolic reprogramming in prostate epithelial cells during various stages of cancer progression
